Left side:
- deoxycholate: CHEBI:23614; formula C24H39O4, charge -1; SMILES C[C@H](CCC(=O)[O-])[C@H]1CC[C@H]2[C@@H]3CC[C@@H]4C[C@H](O)CC[C@]4(C)[C@H]3C[C@H](O)[C@]12C
- FAD [FAD(3−)]: CHEBI:57692; formula C27H30N9O15P2, charge -3; SMILES Cc1cc2nc3c(=O)[n-]c(=O)nc-3n(C[C@H](O)[C@H](O)[C@H](O)COP(=O)([O-])OP(=O)([O-])OC[C@H]3O[C@@H](n4cnc5c(N)ncnc54)[C@H](O)[C@@H]3O)c2cc1C
- H2O [water]: CHEBI:15377; formula H2O, charge 0; SMILES O
- H(+) [hydron]: CHEBI:15378; formula H, charge 1; SMILES [H+]
Right side:
- cholate: CHEBI:29747; formula C24H39O5, charge -1; SMILES C[C@H](CCC(=O)[O-])[C@H]1CC[C@H]2[C@@H]3[C@H](O)C[C@@H]4C[C@H](O)CC[C@]4(C)[C@H]3C[C@H](O)[C@]12C
- FADH2 [FADH2(2−)]: CHEBI:58307; formula C27H33N9O15P2, charge -2; SMILES Cc1cc2c(cc1C)N(C[C@H](O)[C@H](O)[C@H](O)COP(=O)([O-])OP(=O)([O-])OC[C@H]1O[C@@H](n3cnc4c(N)ncnc43)[C@H](O)[C@@H]1O)c1[nH]c(=O)[nH]c(=O)c1N2
Reaction SMILES (left to right): [H][C@]12CC[C@]3([H])[C@]([H])(C[C@H](O)[C@@]4(C)[C@@]3([H])CC[C@]4([H])[C@H](C)CCC(=O)[O-])[C@@]1(C)CC[C@@H](O)C2.CC1=CC2=C(C=C1C)N(C[C@H](O)[C@H](O)[C@H](O)COP(=O)([O-])OP(=O)([O-])OC[C@H]1O[C@@H](N3C=NC4=C3N=CN=C4N)[C@H](O)[C@@H]1O)C1=NC(=O)[N-]C(=O)C1=N2.[H]O[H].[H+]>>[H][C@@]12C[C@H](O)CC[C@]1(C)[C@@]1([H])C[C@H](O)[C@@]3(C)[C@@]([H])(CC[C@]3([H])[C@H](C)CCC(=O)[O-])[C@]1([H])[C@H](O)C2.CC1=CC2=C(C=C1C)N(C[C@H](O)[C@H](O)[C@H](O)COP(=O)([O-])OP(=O)([O-])OC[C@H]1O[C@@H](N3C=NC4=C3N=CN=C4N)[C@H](O)[C@@H]1O)C1=C(N2)C(=O)NC(=O)N1
Status: approved, chemically balanced.

Literature: PMID:2010697

These participants make up RHEA:16717: deoxycholate + FAD + H2O + H(+) = cholate + FADH2
Cross-references: KEGG R07220
